POLDIP3: pathway-derived functional interactions
Reactome functional interaction network. Organism: Homo sapiens.

- POLDIP3 acts on [catalysis, same complex, shared input] NXF1, NXF2, NXT1.
- POLDIP3 is acted on by [activation, same complex, shared input] AAAS, NDC1, NUP107, NUP133, NUP153, NUP155, NUP160, NUP188, NUP205, NUP210, NUP214, NUP35, NUP37, NUP42, NUP43, NUP50, NUP54, NUP58, NUP62, NUP85, NUP88, NUP93, NUP98, POM121, POM121C, RAE1, RANBP2, SEC13, SEH1L, TPR.
- POLDIP3 is acted on by [activation] GLE1.
- POLDIP3 is acted on by [catalysis, same complex, shared input] CLP1, CPSF6, CPSF7, NUDT21, PCF11.
- POLDIP3 is acted on by [expression control] BCL3.
- POLDIP3 is functionally linked, without direction, to [same complex, shared input] ALYREF, CASC3, CDC40, CHTOP, CPSF1, CPSF2, CPSF3, CPSF4, CSTF1, CSTF2, CSTF2T, CSTF3, DDX39A, DDX39B, DHX38, EIF4A3, FIP1L1, MAGOH, MAGOHB, NCBP1, NCBP2, PABPN1, PAPOLA, RBM8A, RNPS1, RPS6KB1, SARNP, SLU7, SRRM1, SRSF1, SRSF11, SRSF2, SRSF3, SRSF4, SRSF5, SRSF6, SRSF7, SRSF9, SYMPK, THOC1, THOC2, THOC3, THOC5, THOC6, THOC7, U2AF1, U2AF1L4, U2AF2, UPF3B, WDR33, ZC3H11A.